Relations of Homo sapiens PREB in PhosphoSitePlus, through Pathway Commons

PREB has its phosphorylation controlled by LTK [PMID 31227593].